# ABCB11 (Bile salt export pump, O95342), Homo sapiens

Lipid metabolism enzyme curated in SwissLipids (SLP:000001597). Curated reactions: 9.

- H2O + cholate + ATP => H+ + cholate + ADP + phosphate [RHEA:50049]
- H2O + ATP + taurocholate => taurocholate + ADP + phosphate + H+ [RHEA:50053]
- H2O + glycocholate + ATP => H+ + phosphate + glycocholate + ADP [RHEA:50057]
- H2O + ATP + glycochenodeoxycholate => H+ + glycochenodeoxycholate + ADP + phosphate [RHEA:50061]
- H2O + taurochenodeoxycholate + ATP => H+ + taurochenodeoxycholate + ADP + phosphate [RHEA:50065]
- ATP + Glycoursodeoxycholate + H2O => Glycoursodeoxycholate + ADP + phosphate + H+ [RHEA:50069]
- H2O + ATP + tauroursodeoxycholate => tauroursodeoxycholate + H+ + phosphate + ADP [RHEA:50073]
- taurodeoxycholate + H2O + ATP => H+ + phosphate + taurodeoxycholate + ADP [RHEA:50081]
- taurolithocholate sulfate + ATP + H2O => phosphate + ADP + taurolithocholate sulfate + H+ [RHEA:50085]